KCTD10: innate immunity interactions
Curated in InnateDB. Organism: Homo sapiens.

CUL3 physically associates with KCTD10 (physical association). anti tag coimmunoprecipitation, epithelial cell, embryonic kidney cell line, PMID 21145461
RNF2 (RING1B) physically associates with KCTD10 (physical association). coimmunoprecipitation, epithelial cell, prostate gland, PMID 24457600